MNXR172226: reaction in the MetaNetX namespace

Reaction: beta-D-glucosamine + H(+) + acetate = aldehydo-N-acetyl-D-glucosamine + H2O
Mass and charge balanced.
Compounds:
- beta-D-glucosamine (MNXM1105684; chebi:28393), C6H13NO5, charge 0, SMILES N[C@@H]1[C@@H](O)[C@H](O)[C@@H](CO)O[C@H]1O
- H(+) (MNXM1; mnx:PROTON), H, charge 1, SMILES [H+]
- acetate (MNXM26; chebi:30089), C2H3O2, charge -1, SMILES CC(=O)[O-]
- aldehydo-N-acetyl-D-glucosamine (MNXM728393; chebi:17411), C8H15NO6, charge 0, SMILES CC(=O)N[C@@H](C=O)[C@@H](O)[C@H](O)[C@H](O)CO
- H2O (WATER; mnx:WATER), H2O, charge 0, SMILES [H]O[H]
EC numbers: 3.5.1

The same reaction in each source database:
- SABIO-RK 1434: H2O + N-Acetyl-D-glucosamine = Acetate + D-Glucosamine
